# (Gal)1 (GalNAc)1 (GlcNAc)1 (Cer)1
KEGG glycan G03240

[Properties]
  Mass: 568.5 (Cer)
  Composition: (Gal)1 (GalNAc)1 (GlcNAc)1 (Cer)1

[Cross-references]
  CCSD
  GlyTouCan: G32723SL
  JCGGDB: JCGG-STR027300
